PLAT: innate immunity interactions
Curated in InnateDB. Organism: Homo sapiens.

- PLAT interacts with Sparc (physical association). solid phase assay, PMID 2745554